MNXR105130: EX unknown cbl1deg LPAREN e RPAREN

Reaction: Unknown degradation product of cbl1 for adocbl-HBI synthesis [side 1] = Unknown degradation product of cbl1 for adocbl-HBI synthesis [side 2]
Mass and charge balanced. Transport between compartments.
Compounds:
- Unknown degradation product of cbl1 for adocbl-HBI synthesis (MNXM7874; biggM:unknown_cbl1deg)

The same reaction in each source database:
- BiGG EX_unknown_cbl1deg_e (EX unknown cbl1deg LPAREN e RPAREN): Unknown degradation product of cbl1 for adocbl-HBI synthesis [model boundary] = Unknown degradation product of cbl1 for adocbl-HBI synthesis [extracellular]
- BiGG UNK_CBL1DEGt (UNK CBL1DEGt): Unknown degradation product of cbl1 for adocbl-HBI synthesis [cytosol] = Unknown degradation product of cbl1 for adocbl-HBI synthesis [extracellular]
- ModelSEED rxn10616 (unknown cobalamin degradation product diffusion; UNK_CBL1DEGt): unknown degradation product of cbl1 for adocbl-HBI synthesis [outside] = unknown degradation product of cbl1 for adocbl-HBI synthesis [inside]
